Relations of Homo sapiens MYCBP2 in PhosphoSitePlus, through Pathway Commons

MYCBP2 has its phosphorylation controlled by CHEK1 [PMID 18669648, 19690332, 20164059, 20686112, 21712546, 21851590 and 12 more].